Relations of Homo sapiens PFN3 in Comparative Toxicogenomics Database, through Pathway Commons

PFN3 is affected by benzo[a]pyrene [PMID 27901495]; ivermectin [PMID 32959892]; silicon dioxide [PMID 25895662]; sodium arsenite [PMID 29319823]; valproic acid [PMID 29154799].